Organism: Pseudomonas aeruginosa (strain UCBPP-PA14)

Sub-pathway: lipid IV(A) from (3R)-3-hydroxytetradecanoyl-[acyl-carrier-protein] and UDP-N-acetyl-alpha-D-glucosamine
Step 1 of 6: Acyl-[acyl-carrier-protein]--UDP-N-acetylglucosamine O-acyltransferase, gene lpxA (PA14_17210), UniProt Q02RB6, EC 2.3.1.129
  a (3R)-hydroxyacyl-[ACP] + UDP-N-acetyl-alpha-D-glucosamine = a UDP-3-O-[(3R)-3-hydroxyacyl]-N-acetyl-alpha-D-glucosamine + holo-[ACP] [RHEA:67812]
  Location: Cytoplasm
  Function: Involved in the biosynthesis of lipid A, a phosphorylated glycolipid that anchors the lipopolysaccharide to the outer membrane of the cell.
  Evidence for the pathway: by sequence model
Step 2 of 6: UDP-3-O-acyl-N-acetylglucosamine deacetylase, gene lpxC (PA14_57260), UniProt Q02H34, EC 3.5.1.108
  a UDP-3-O-[(3R)-3-hydroxyacyl]-N-acetyl-alpha-D-glucosamine + H2O = a UDP-3-O-[(3R)-3-hydroxyacyl]-alpha-D-glucosamine + acetate [RHEA:67816]
  Cofactors: Zn(2+)
  Evidence for the pathway: by sequence model
Step 4 of 6: UDP-2,3-diacylglucosamine hydrolase, gene lpxH (PA14_41400), UniProt Q02KT3, EC 3.6.1.54
  UDP-2-N,3-O-bis[(3R)-3-hydroxytetradecanoyl]-alpha-D-glucosamine + H2O = 2-N,3-O-bis[(3R)-3-hydroxytetradecanoyl]-alpha-D-glucosaminyl 1-phosphate + UMP + 2 H(+) [RHEA:25213]
  Cofactors: Mn(2+)
  Location: Cell inner membrane; Peripheral membrane protein; Cytoplasmic side
  Evidence for the pathway: by sequence model
Step 6 of 6: Tetraacyldisaccharide 4'-kinase, gene lpxK (PA14_25510), UniProt Q02PE4, EC 2.7.1.130
  a lipid A disaccharide + ATP = a lipid IVA + ADP + H(+) [RHEA:67840]
  Evidence for the pathway: by sequence model

Pathway: lipid IV(A) biosynthesis (glycolipid biosynthesis) in Pseudomonas aeruginosa (strain UCBPP-PA14).
